Taribavirin hydrochloride (USAN)
KEGG drug D06651
Also called: Viramidine (TN)

[Properties]
Formula: C8H13N5O4. HCl
Exact mass: 279.0734
Mol weight: 279.68

[Efficacy]
Antiviral

[Targets]
HCV NS5B polymerase

[Pathways of the targets]
Viral genome structure (ko03230)
Viral replication (ko03240)
Hepatitis C (ko05160)

[Class]
Antiviral
DG01440  Arabinofuranosyl type antiviral

[Classification]
Drug groups > Antiviral > DG01440  Arabinofuranosyl type antiviral
Antimicrobials > Antivirals > Genome replication inhibitor > HCV NS5A/NS5B inhibitor

[Comment]
Active form of prodrug: Ribavirin

[Cross-references]
CAS: 40372-00-7
PubChem: 47208302
LigandBox: D06651
